Ritodrine
Mus musculus, Comparative Toxicogenomics Database, MeSH D012312

Ritodrine results in decreased expression of mRNA:
- Adk, Avpr1a, Csad, Cyp3a44, Cyp51, Cyp8b1, Errfi1, Foxa3, G0s2, Gadd45g, Hsd17b7, Idi1, Klf10, Msmo1, Mthfr, Qpct, Rtn4rl1, Serpina12, Serpina4-ps1, Slc30a10, Slco1a1, Snx5, Sqle, Sult3a1, Tbx3, Tsc22d1, Ugt2b37 (PMID 23370008)

Ritodrine results in increased expression of mRNA:
- Abcc4, Asns, Ccn1, Cd36, Dbp, Elovl6, Gstm3, Ip6k2, Klk1b4, Lcn2, Map2k6, Mt2, Orm2, Per3, Prom1, Saa1, Saa2, Scd1, Slc41a2, Thrsp, Upp2, Usp2, Wee1, Zfp318 (PMID 23370008)

Ritodrine results in increased phosphorylation of protein:
- Stat3 (PMID 23370008)
